Assumed FTY720 mechanism of action and its effect on metabolism in APP/PS1 mice
Fingolimod normalizes metabolic signatures associated with synaptic plasticity and memory in APP/PS1 model: Sphingosine-1-phosphate receptor a therapeutic target for Alzheimer’s. Karel Kalecký, et al. Sci Rep. 2026;16(NA). PMC13096423, F7

Assumed FTY720 mechanism of action and its effect on metabolism in APP/PS1 mice. Pathway map integrating current knowledge of FTY720 mechanism of action and how its downstream activation of several signaling pathways explains most of the observed metabolic changes related to FTY720 in APP/PS1 mice. The conversion between metabolites, signaling, or upregulation are denoted by a regular black arrow, sometimes accompanied by the respective enzyme name (purple font), whereas downregulation is symbolized by a round-headed blue curve. Relationships with mitochondrial function and switch in microglia polarization are included. The connections are dashed when the mechanism of action is unclear. Thin-line connections represent uncertainty in the strength and quantitative importance of the connection effect. For visual clarity, not all existing reactions and connections are shown. Connections with signaling proteins, protein complexes, and cascades (green font) are based on available literature. Metabolites and metabolic areas are color-coded with respect to the direction of observed change by FTY720 and significance (red – increased by FTY720; blue – decreased by FTY720; dark yellow – members of the class both increased and decreased by FTY720; black – no significant difference (FDR > 0.05); gray – metabolite not measured). For methionine recycling and methylation (dark red), indirect evidence suggests upregulation. The balance icon symbolizes rebalancing the “sphingolipid rheostat”

Automatic matches of the figure's words to Homo sapiens gene names (unchecked): BDNF, STAT3, JAK2
